pentacyclic triterpene biosynthesis (MetaCyc pathway; reactions matched in BKMS-react)

1. (3S)-2,3-epoxy-2,3-dihydrosqualene = beta-amyrin
   enzyme: germanicol synthase (EC 5.4.99.34) [Arabidopsis thaliana LUP1]; beta-amyrin synthase (EC 5.4.99.39) [Arabidopsis thaliana LUP1, LUP2, BAS]; alpha-amyrin synthase (EC 5.4.99.40) [Arabidopsis thaliana LUP2]; lupeol synthase (EC 5.4.99.41) [Arabidopsis thaliana LUP1, LUP2]
   note: natural substrates
   ids: KEGG R06469; MetaCyc RXN-7570; BRENDA BR48944
2. (3S)-2,3-epoxy-2,3-dihydrosqualene = lupeol
   enzyme: germanicol synthase (EC 5.4.99.34) [Arabidopsis thaliana LUP1]; alpha-amyrin synthase (EC 5.4.99.40) [Arabidopsis thaliana LUP2]; lupeol synthase (EC 5.4.99.41) [Arabidopsis thaliana LUP1, LUP2]
   note: natural substrates
   ids: KEGG R06466; MetaCyc RXN-111; BRENDA BR48947
3. (3S)-2,3-epoxy-2,3-dihydrosqualene = germanicol
   enzyme: germanicol synthase (EC 5.4.99.34) [Arabidopsis thaliana LUP1]
   note: natural substrates
   ids: MetaCyc RXN-9915; BRENDA BR49629
4. (3S)-2,3-epoxy-2,3-dihydrosqualene = taraxerol
   enzyme: taraxerol synthase (EC 5.4.99.35)
   note: natural substrates
   ids: MetaCyc RXN-9916; BRENDA BR49630
5. (3S)-2,3-epoxy-2,3-dihydrosqualene = isomultiflorenol
   enzyme: isomultiflorenol synthase (EC 5.4.99.36)
   note: natural substrates
   ids: MetaCyc RXN-12103; BRENDA BR49631
6. (3S)-2,3-epoxy-2,3-dihydrosqualene = alpha-amyrin
   enzyme: alpha-amyrin synthase (EC 5.4.99.40) [Arabidopsis thaliana LUP2]
   note: natural substrates
   ids: KEGG R06471; MetaCyc RXN-8434; BRENDA BR49652
7. (3S)-2,3-epoxy-2,3-dihydrosqualene = delta-amyrin
   enzyme: delta-amyrin synthase (EC 5.4.99.55)
   note: natural substrates
   ids: MetaCyc RXN-12847; BRENDA BR49792
8. (3S)-2,3-epoxy-2,3-dihydrosqualene = glutinol
   enzyme: glutinol synthase (EC 5.4.99.49)
   note: natural substrates
   ids: MetaCyc RXN-12099; BRENDA BR49851
9. (3S)-2,3-epoxy-2,3-dihydrosqualene = friedelin
   enzyme: friedelin synthase (EC 5.4.99.50)
   note: natural substrates
   ids: MetaCyc RXN-12101; BRENDA BR49852
10. (3S)-2,3-epoxy-2,3-dihydrosqualene = multiflorenol
   enzyme:  (EC 5.4.99)
   note: natural substrates
   ids: MetaCyc RXN-12102
Gene names in square brackets are Swiss-Prot proteins with that EC number.